MNXR171061: dimethylallyl-diphosphate:isopentenyldehydrorhodopin dimethylallyltransferase (hydrating, dihydrobisanhydrobacterioruberin-forming)

Reaction: diphosphate (MNXM11) + dihydrobisanhydrobacterioruberin (MNXM149030) = dimethylallyl diphosphate (MNXM132) + isopentenyldehydrorhodopin (MNXM149087) + H2O (WATER)
Mass and charge balanced.
Compounds:
- diphosphate (MNXM11; chebi:33019), HO7P2, charge -3, SMILES [H]OP(=O)([O-])OP(=O)([O-])[O-]
- dihydrobisanhydrobacterioruberin (MNXM149030; chebi:87161), C50H74O2, charge 0, SMILES CC(C)=CC[C@@H](CC/C(C)=C/C=C/C(C)=C/C=C/C(C)=C/C=C/C=C(C)/C=C/C=C(C)/C=C/C=C(C)/C=C/[C@H](CC=C(C)C)C(C)(C)O)C(C)(C)O
- dimethylallyl diphosphate (MNXM132; chebi:57623), C5H9O7P2, charge -3, SMILES CC(C)=CCOP(=O)([O-])OP(=O)([O-])[O-]
- isopentenyldehydrorhodopin (MNXM149087; chebi:87162), C45H64O, charge 0, SMILES CC(C)=CCC/C(C)=C/C=C/C(C)=C/C=C/C(C)=C/C=C/C=C(C)/C=C/C=C(C)/C=C/C=C(C)/C=C/[C@H](CC=C(C)C)C(C)(C)O
- H2O (WATER; mnx:WATER), H2O, charge 0, SMILES [H]O[H]
EC numbers: 2.5.1.150 (lycopene elongase/hydratase (dihydrobisanhydrobacterioruberin-forming))

The same reaction in each source database:
- KEGG R12286 (dimethylallyl-diphosphate:isopentenyldehydrorhodopin dimethylallyltransferase (hydrating, dihydrobisanhydrobacterioruberin-forming)): Dimethylallyl diphosphate + Isopentenyldehydrorhodopin + H2O <=> Dihydrobisanhydrobacterioruberin + Diphosphate
- MetaCyc RXN-19166: prenyl diphosphate + isopentenyldehydrorhodopin + H2O => dihydrobisanhydrobacterioruberin + diphosphate
- Rhea 58192: isopentenyldehydrorhodopin + dimethylallyl diphosphate + H2O = dihydrobisanhydrobacterioruberin + diphosphate
- ModelSEED rxn47034: H2O + DMAPP + 2-(3-methylbut-2-enyl)-3,4-didehydro-1,2-dihydro-psi,psi-caroten-1-ol = PPi + H+ + dihydrobisanhydrobacterioruberin
